Organism: Homo sapiens
Source: DisGeNet, disease

Members (3):
1. SLC30A10, TRHR, TSHB

Category: Hypothyroidism